Source: MetaCyc pathway diagram

Processes:
1. SAM + O-phosphoethanolamine => H+ + SAH + N-methylethanolamine phosphate
   catalysed by: phosphoethanolamine N-methyltransferase; P-EAMT
2. SAM + N-methylethanolamine phosphate => N-dimethylethanolamine phosphate + SAH + H+
   catalysed by: phosphoethanolamine N-methyltransferase; P-EAMT
3. H+ + CTP + N-dimethylethanolamine phosphate => CDP-N-dimethylethanolamine + diphosphate
   catalysed by: N-dimethylphosphoethanolamine cytidylyltransferase
4. a 1,2-diacyl-sn-glycerol + CDP-N-dimethylethanolamine => H+ + CMP + a phosphatidyl-N-dimethylethanolamine
5. a phosphatidyl-N-dimethylethanolamine + SAM => SAH + a phosphatidylcholine + H+
   catalysed by: phosphatidylethanolamine N-methyltransferase [endoplasmic reticulum membrane] (inhibited by SAH [endoplasmic reticulum membrane]); phosphatidyl-N-dimethylethanolamine N-methyltransferase [multifunctional]; PLMT; phosphatidyl-N-dimethylethanolamine N-methyltransferase

Pathway name: phosphatidylcholine biosynthesis IV

Identifier: PWY4FS-4
